Pathway figure: Regulatory mechanisms of S1P signaling in the progression of Type 1 Diabetes Mellitus (T1DM)
Paper: Sphingosine-1-phosphate in the regulation of diabetes mellitus: a scientometric study to an in‐depth review. Jieying Li, et al. Front Endocrinol (Lausanne). 2024;15(NA). PMC11703751, F5
Text mining of the figure suggests these Homo sapiens genes: RBM14, KANK2, CACYBP, TP53INP1, TSACC, RBM14-RBM4, SFTA3, PIK3CA, PIK3CB, PIK3CD, PIK3CG, PIK3R3, PIK3R4, PIK3R5, PIK3R6, PIK3R1, PIK3R2, AKT1, AKT2, AKT3, PRKAR1A, PRKAR1B, PRKAR2A, PRKAR2B, PRKACA, PRKACB, PRKACG, DUSP6, MAPK3, MAPK1, NFKB1, RELA, RELB, REL, NFKB2, TNF, IL6, CAMP

Caption: Regulatory mechanisms of S1P signaling in the progression of Type 1 Diabetes Mellitus (T1DM). S1P interacts with insulin receptors to influence the synthesis of insulin receptor substrates, subsequently mediating the PI3K/AKT signaling pathway and leading to insulin resistance. Additionally, S1P interacts with receptors on various cell types, regulating metabolic and inflammatory pathways crucial for the development of insulin resistance and T1DM. S1P signaling enhances Ca2+ influx and reactive oxygen species (ROS) generation, thereby impacting AKT activity and β-cell function. In INSIE cells and fibroblasts, S1P affects cAMP levels and the MAPK pathway, influencing PKA activity and inflammatory responses mediated by MKP-3, ERK1/2, NF-κB, TNF-α, and IL-6. These interactions collectively promote the regulation of glucose homeostasis and inflammation, key processes in the pathogenesis of T1DM. Sphs, sphingosines; SIP, sphingosine-1-phosphate; PI3K, phosphoinositide 3-kinase; AKT, protein kinase B; cAMP, cyclic adenosine monophosphate; PKA, protein kinase A; MKP-3, MAP kinase phosphatase-3; ERK1/2, extracellular signal-regulated kinase 1/2; NF-κB, nuclear factor kappa-light-chain-enhancer of activated B cells; TNF-α, tumor necrosis factor alpha; IL-6, interleukin 6
